MNXR99656: Fructoselysine transport via proton symport (periplasm)

Reaction: PMF [side 1] + N(6)-(D-fructosyl)-L-lysine [side 1] = PMF [side 2] + N(6)-(D-fructosyl)-L-lysine [side 2]
Mass and charge balanced. Transport between compartments.
Compounds:
- PMF (MNXM01; mnx:PMF), H, charge 1, SMILES [H+]
- N(6)-(D-fructosyl)-L-lysine (MNXM1742; chebi:61393), C12H25N2O7, charge 1, SMILES [NH3+][C@@H](CCCC[NH2+]CC(=O)[C@@H](O)[C@H](O)[C@H](O)CO)C(=O)[O-]

The same reaction in each source database:
- BiGG FRULYSt2pp (Fructoselysine transport via proton symport (periplasm)): Fructoselysine [cytosol] + H+ [cytosol] = Fructoselysine [periplasm] + H+ [periplasm]
- ModelSEED rxn08533 (Fructoselysine transport via proton symport (periplasm); FRULYSt2pp; Fructoselysine transport via proton symport): H+ [outside] + fructoselysine [outside] = H+ [inside] + fructoselysine [inside]
